P2RY13
Organism: Homo sapiens
Protein name: P2Y purinoceptor 13

Ligands in cell-cell communication lists:
- ADP: listed by MEBOCOST, MetaLinksDB; metabolite receptor; metabolite activation; metabolite binding; score 963; PMID 24335194
- Adenosine triphosphate: listed by MEBOCOST, MetaLinksDB; metabolite receptor; metabolite activation; metabolite binding; score 878; PMID 24335194
- AGT (Angiotensinogen): listed by NicheNet v1; predicted
- APLN (Apelin): listed by NicheNet v1; predicted
- C5 (Complement C5): listed by NicheNet v1; predicted
- CCL19 (C-C motif chemokine 19): listed by NicheNet v1; predicted
- CCL20 (C-C motif chemokine 20): listed by NicheNet v1; predicted
- CCL21 (C-C motif chemokine 21): listed by NicheNet v1; predicted
- CCL25 (C-C motif chemokine 25): listed by NicheNet v1; predicted
- CCL27 (C-C motif chemokine 27): listed by NicheNet v1; predicted
- CCL28 (C-C motif chemokine 28): listed by NicheNet v1; predicted
- CCL5 (C-C motif chemokine 5): listed by NicheNet v1; predicted
- CORT (Cortistatin): listed by NicheNet v1; predicted
- CXCL10 (C-X-C motif chemokine 10): listed by NicheNet v1; predicted
- CXCL11 (C-X-C motif chemokine 11): listed by NicheNet v1; predicted
- CXCL12 (Stromal cell-derived factor 1): listed by NicheNet v1; predicted
- CXCL13 (C-X-C motif chemokine 13): listed by NicheNet v1; predicted
- CXCL16 (C-X-C motif chemokine 16): listed by NicheNet v1; predicted
- CXCL2 (C-X-C motif chemokine 2): listed by NicheNet v1; predicted
- CXCL3 (C-X-C motif chemokine 3): listed by NicheNet v1; predicted
- CXCL5 (C-X-C motif chemokine 5): listed by NicheNet v1; predicted
- CXCL6 (C-X-C motif chemokine 6): listed by NicheNet v1; predicted
- CXCL9 (C-X-C motif chemokine 9): listed by NicheNet v1; predicted
- GAL (Galanin peptides): listed by NicheNet v1; predicted
- INSL5 (Insulin-like peptide INSL5): listed by NicheNet v1; predicted
- NPY (Pro-neuropeptide Y): listed by NicheNet v1; predicted
- PDYN (Proenkephalin-B): listed by NicheNet v1; predicted
- PENK (Proenkephalin-A): listed by NicheNet v1; predicted
- PF4 (Platelet factor 4): listed by NicheNet v1; predicted
- PMCH (Pro-MCH): listed by NicheNet v1; predicted
- PNOC (Prepronociceptin): listed by NicheNet v1; predicted
- POMC (Pro-opiomelanocortin): listed by NicheNet v1; predicted
- PPBP (Platelet basic protein): listed by NicheNet v1; predicted
- PPY (Pancreatic polypeptide prohormone): listed by NicheNet v1; predicted
- PYY (Peptide YY): listed by NicheNet v1; predicted
- RLN3 (Relaxin-3): listed by NicheNet v1; predicted
- SAA1 (Serum amyloid A-1 protein): listed by NicheNet v1; predicted
- SST (Somatostatin): listed by NicheNet v1; predicted
- Uridine 5'-diphosphate: listed by MetaLinksDB; metabolite activation; score 838
- Uridine triphosphate: listed by MetaLinksDB; metabolite activation; score 910